Organism: Homo sapiens
Source: UniProt tissue, tissue

Members (3):
1. DST, FA2H, POU2F3

Category: Cultured keratinocytes